LPA, lipoprotein, Lp(a) (Homo sapiens)

Lipid-related gene in the LIPID MAPS Proteome Database (LMP006782). Gene ID 4018.

Synonyms: AK38; APOA; LP
Map Location: 6q26
Summary: The protein encoded by this gene is a serine proteinase that inhibits the activity of tissue-type plasminogen activator I. The encoded protein constitutes a substantial portion of lipoprotein(a) and is proteolytically cleaved, resulting in fragments that attach to atherosclerotic lesions and promote thrombogenesis. Elevated plasma levels of this protein are linked to atherosclerosis. Depending on the individual, the encoded protein contains 2-43 copies of kringle-type domains. The allele represented here contains 15 copies of the kringle-type repeats and corresponds to that found in the reference genome sequence. [provided by RefSeq, Dec 2009]
Function: Apo(a) is the main constituent of lipoprotein(a) (Lp(a)). It has serine proteinase activity and is able of autoproteolysis. Inhibits tissue-type plasminogen activator 1. Lp(a) may be a ligand for megalin/Gp 330. {ECO:0000269 PubMed:2531657}.
Ptm: N- and O-glycosylated. The N-glycans are complex biantennary structures present in either a mono- or disialylated state. The O- glycans are mostly (80%) represented by the monosialylated core type I structure, NeuNAcalpha2-3Galbeta1-3GalNAc, with smaller amounts of disialylated and non-sialylated O-glycans also detected.
Similarity: Belongs to the peptidase S1 family. Plasminogen subfamily. {ECO:0000255 PROSITE-ProRule:PRU00274}.
Similarity: Contains 1 peptidase S1 domain. {ECO:0000255 PROSITE- ProRule:PRU00274}.
Similarity: Contains 38 kringle domains. {ECO:0000255 PROSITE- ProRule:PRU00121}.
Subunit: Disulfide-linked to apo-B100. Binds to fibronectin and decorin.
Reactome pathways: LDL-mediated lipid transport; Lipid digestion, mobilization, and transport; Lipoprotein metabolism; Metabolism; Metabolism of lipids and lipoproteins
GO function: apolipoprotein binding (IPI); endopeptidase inhibitor activity (TAS); fibronectin binding (IPI); heparin binding (NAS); serine-type endopeptidase activity (IDA)
GO process: blood circulation (TAS); lipid metabolic process (NAS); lipid transport (IEA); lipoprotein metabolic process (TAS); negative regulation of endopeptidase activity (TAS); receptor-mediated endocytosis (TAS); small molecule metabolic process (TAS)
GO component: extracellular region (NAS); plasma lipoprotein particle (IDA)
Domains: Kringle; Kringle, conserved site; Kringle-like fold; Peptidase_S1; Peptidase_S1A; Peptidase_S1_AS; Trypsin-like cysteine/serine peptidase domain